Transcription factor: ZNF711 (ZFX family zinc finger ZNF711)
Species: Homo sapiens
Database: CollecTRI
Content: signed transcription factor to target gene interactions collected from curated and text-mined resources

Activated targets (1):
- KDM5C (lysine demethylase 5C): GOA; PMID 31691806
